The Morpholinyl-bearing Arylsquaramides Cl- Carrier (MACC) Family (TC 2.B.128)
============================================================

Transporter Classification Database family. Class 2: Electrochemical Potential-driven Transporters; subclass 2.B: Nonribosomally synthesized porters.

The Morpholinyl-bearing arylsquaramide Cl- Carriers (MACC) Family Lysosomal pH is an important modulator for many cellular processes. An agent that can regulate lysosomal pH may find a wide range of potential applications in the field of biomedicine. Zhang et al. 2022 described the synthesis of a family of morpholinyl-bearing arylsquaramides as small-molecule lysosomal pH modulators. These compounds are able to efficiently facilitate the transmembrane transport of chloride anions as mobile carriers across vesicular and cellular phospholipid membranes. They are capable of specifically alkalizing liposomes, disrupting the homeostasis of lysosomal pH and inactivivating lysosomal Cathepsin B enzyme. Anion transport is considered as the probable mechanism of action for the high efficiency of these compounds to modulate lysosomal pH. These findings suggest a novel means to efficiently regulate lysosomal pH, which is in contrast to the methods shown by conventional lysosomal pH modulators that generally function by either acting as a weak base/acid, or releasing a basic/acidic component in lysosomal environments to change lysosomal pH (Zhang et al. 2022).